ARHGEF2-AS1 (Homo sapiens): relations recorded in Comparative Toxicogenomics Database

ARHGEF2-AS1 is affected by S-(1,2-dichlorovinyl)-L-cysteine [PMID 35811015]; aristolochic acid A [PMID 33212167].